Equation: a 3-oxo acid + succinyl-CoA = a 3-oxoacyl-CoA + succinate
Left side:
- a 3-oxo acid [3-oxo monocarboxylic acid anion]: CHEBI:35973; formula C3H2O3R, charge -1; SMILES *C(=O)CC(=O)[O-]
- succinyl-CoA [succinyl-CoA(5−)]: CHEBI:57292; formula C25H35N7O19P3S, charge -5; SMILES CC(C)(COP(=O)([O-])OP(=O)([O-])OC[C@H]1O[C@@H](n2cnc3c(N)ncnc32)[C@H](O)[C@@H]1OP(=O)([O-])[O-])[C@@H](O)C(=O)NCCC(=O)NCCSC(=O)CCC(=O)[O-]
Right side:
- a 3-oxoacyl-CoA [3-oxoacyl-CoA(4−)]: CHEBI:90726; formula C24H33N7O18P3SR, charge -4; SMILES *C(=O)CC(=O)SCCNC(=O)CCNC(=O)[C@H](O)C(C)(C)COP(=O)([O-])OP(=O)([O-])OC[C@H]1O[C@@H](n2cnc3c(N)ncnc32)[C@H](O)[C@@H]1OP(=O)([O-])[O-]
- succinate [succinate(2−)]: CHEBI:30031; formula C4H4O4, charge -2; SMILES O=C([O-])CCC(=O)[O-]
Reaction SMILES (left to right): *C(=O)CC(=O)[O-].CC(C)(COP(=O)([O-])OP(=O)([O-])OC[C@H]1O[C@@H](N2C=NC3=C2N=CN=C3N)[C@H](O)[C@@H]1OP(=O)([O-])[O-])[C@@H](O)C(=O)NCCC(=O)NCCSC(=O)CCC(=O)[O-]>>*C(=O)CC(=O)SCCNC(=O)CCNC(=O)[C@H](O)C(C)(C)COP(=O)([O-])OP(=O)([O-])OC[C@H]1O[C@@H](N2C=NC3=C2N=CN=C3N)[C@H](O)[C@@H]1OP(=O)([O-])[O-].O=C([O-])CCC(=O)[O-]
Status: approved, chemically balanced.
General form of 1 reaction(s):
- acetoacetate + succinyl-CoA = acetoacetyl-CoA + succinate (RHEA:25480)

Enzymes curated in Swiss-Prot (27 proteins, 15 organisms):
- Drosophila melanogaster (Fruit fly): Scot (Q9W058; experimental; PMID:24100554)
- Helicobacter pylori (strain ATCC 700392 / 26695) (Campylobacter pylori): scoA (P56006; experimental; PMID:9325289); scoB (P56007; by sequence model)
- Homo sapiens (Human): OXCT1 (P55809; physiological direction left-to-right; experimental; PMID:10964512); OXCT2 (Q9BYC2; by sequence model)
- Sus scrofa (Pig): OXCT1 (Q29551; physiological direction left-to-right; experimental; PMID:11327867, PMID:17718512)
- Bacillus subtilis (strain 168): scoA (P42315); scoB (P42316; by sequence model)
- Caenorhabditis elegans: C05C10.3 (Q09450; by sequence model)
- Dictyostelium discoideum (Social amoeba): oxct1 (Q54JD9; by sequence model)
- Helicobacter pylori (strain J99 / ATCC 700824) (Campylobacter pylori J99): scoA (Q9ZLE3); scoB (Q9ZLE4; by sequence model)
- Mus musculus (Mouse): Oxct1 (Q9D0K2; physiological direction left-to-right; by similarity); Oxct2b (Q9ESL0; by sequence model); Oxct2a (Q9JJN4; by sequence model)
- Mycobacterium bovis (strain ATCC BAA-935 / AF2122/97): scoA (P63649); scoB (P63651; by sequence model)
- Mycobacterium tuberculosis (strain ATCC 25618 / H37Rv): scoB (P9WPW3; by sequence model); scoA (P9WPW5)
- Mycobacterium tuberculosis (strain CDC 1551 / Oshkosh): scoB (P9WPW2; by sequence model); scoA (P9WPW4)
- Rattus norvegicus (Rat): Oxct1 (B2GV06; physiological direction left-to-right; by similarity); Oxct2a (Q5XIJ9; by sequence model)
- Xanthomonas campestris pv. campestris (strain ATCC 33913 / DSM 3586 / NCPPB 528 / LMG 568 / P 25): lpsI (P0C7I7); lpsJ (P0C7I8; by sequence model)
- Xanthomonas campestris pv. campestris (strain B100): lpsJ (B0RVK3; by sequence model); lpsI (B0RVK4)

Literature: PMID:20977214, PMID:24100554, PMID:13345795, PMID:9325289, PMID:13115439, PMID:17718512, PMID:13769479

Enzyme classification: EC 2.8.3.5, 3-oxoacid CoA-transferase
Gene Ontology function: GO:0008260 succinyl-CoA:3-oxo-acid CoA-transferase activity
Cross-references: MetaCyc 3-OXOACID-COA-TRANSFERASE-RXN; KEGG R01780
Rhea entry RHEA:24564.
